Organism: Naja kaouthia
Specific function: Monomer: shows cytolytic activity (apoptosis is induced in C2C12 cells, but no cytotoxicity is observed on INS-1E) (PubMed:18381281, PubMed:22807058). In addition, this toxin shows insulinotropic activity that may be mediated by the modulation of potassium channels (Kv) (PubMed:22807058). It induces the increase of intracellular calcium release (PubMed:24552570). It induces insulin secretion from rat INS-1E cells in absence and in presence of glucose, without affecting cell viability and integrity (PubMed:22807058). In presence of glucose, the insulinotropic activity is increased, suggesting a possible synergistic effect with glucose (PubMed:22807058). Its insulinotropic activity does not involve GLP-1R signaling (PubMed:22807058, PubMed:24552570).Heterodimer: has no cytolytic activity, but retains most of the alpha-cobratoxin capacity to compete with alpha-bungarotoxin for binding to Torpedo and alpha-7/CHRNA7 nicotinic acetylcholine receptors (nAChRs) as well as to Lymnea stagnalis acetylcholine-binding protein.

Associated metabolites:
alpha-Bungarotoxin; alpha-Cobratoxin

Gene Ontology:
Biological process: pathogenesis; cytolysis
Cellular component: membrane; extracellular region; other organism cell membrane
Molecular function: toxin activity

References:
PMID 1148180, PMID 7210030, PMID 3365434, PMID 18381281, PMID 22807058

Protein: Cytotoxin 1 (UniProt P60305, HMDBP12433); also called CTX1, CX1, Cardiotoxin F8, Cardiotoxin-I, Toxin CM-6, CTX-I